Caption: Schematic diagram represents the T cell receptor signaling pathway populated by the Ingenuity Pathway Analysis using genes assigned to all three classes detected throughout the time course of activation. Shapes in green represent the class of genes with differential expression without alternative splicing (DE). Shapes in red represent the class of genes that are alternatively spliced with constitutive gene expression (AS+CE). Shapes in blue represent genes both alternatively spliced and differentially expressed (AS+DE). Legend for Ingenuity-Mapped Interactions: A = Activation, C = Causes/Leads to, CP = Chemical-Protein Interaction, EC = Enzyme Catalysis, I = Inhibition, M = Biochemical Modification, P = Phosphorylation/Dephosphorylation, PP = Protein-Protein binding, RE = Reaction, TR = Translocation. An arrow pointing from A to B signifies that A causes B to be activated.
Paper: Genome-Wide Analysis of Immune Activation in Human T and B Cells Reveals Distinct Classes of Alternatively Spliced Genes. Yevgeniy A. Grigoryev, et al. PLoS One. 2009;4(11):e7906. PMC2775942, F5
Pathway figure: T cell receptor signaling pathway
